MNXR201582: reaction in the MetaNetX namespace

Reaction: L-dopa [side 1] + L-phenylalanine [side 2] = L-dopa [side 2] + L-phenylalanine [side 1]
Mass and charge balanced. Transport between compartments.

The same reaction in each source database:
- Rhea 71439: L-dopa(out) + L-phenylalanine(in) = L-dopa(in) + L-phenylalanine(out)
